PRCC: pathway-derived functional interactions
Reactome functional interaction network. Organism: Homo sapiens.

PRCC acts on [catalysis, same complex, shared input] C9ORF78, CACTIN, CASC3, CWC25, CWF19L2, DDX41, DHX35, DHX38, DHX8, FAM32A, FAM50A, GCFC2, GPATCH1, LENG1, MAGOH, MAGOHB, NKAP, NSRP1, PPIG, PPIL4, PPWD1, PRKRIP1, PRPF18, RBM8A, SDE2, SLU7, STEEP1, SYF2, TFIP11, UPF3B, WDR70, YJU2.
PRCC acts on and is acted on by [catalysis, same complex, shared input] DHX15.
PRCC is acted on by [catalysis, same complex, shared input] ACIN1, ALYREF, BUD13, CDC40, CHERP, DDX23, DDX39B, DDX42, DDX46, DDX5, DHX9, EFTUD2, FUS, GTF2F1, GTF2F2, HNRNPA1, HNRNPA2B1, HNRNPA3, HNRNPC, HNRNPD, HNRNPF, HNRNPH1, HNRNPH2, HNRNPK, HNRNPL, HNRNPM, HNRNPR, HNRNPU, MFAP1, MTREX, NCBP1, NCBP2, PCBP1, PCBP2, PHF5A, PNN, POLR2A, POLR2B, POLR2C, POLR2D, POLR2E, POLR2F, POLR2G, POLR2H, POLR2I, POLR2J, POLR2K, POLR2L, PQBP1, PRPF6, PRPF8, PTBP1, PUF60, RBM10, RBM17, RBMX, RBMX2, RNPS1, SAP18, SF3A1, SF3A2, SF3A3, SF3B1, SF3B2, SF3B3, SF3B4, SF3B5, SF3B6, SMNDC1, SNIP1, SNRNP200, SNRNP40, SNRPA1, SNRPB, SNRPB2, SNRPD1, SNRPD2, SNRPD3, SNRPE, SNRPF, SNRPG, SNRPN, SRRM1, SRRM2, SRRT, SRSF1, SRSF10, SRSF11, SRSF12, SRSF2, SRSF3, SRSF4, SRSF5, SRSF6, SRSF7, SRSF8, SRSF9, TRA2B, TXNL4A, U2AF1, U2AF1L4, U2AF2, U2SURP, WBP11, YBX1.
PRCC is acted on by [catalysis, shared input] IK, PRPF38A, SMU1, TCERG1, UBL5, WBP4, ZMAT2.
PRCC is functionally linked, without direction, to [same complex, shared input] BCAS2, CCDC12, CDC5L, CTNNBL1, CWC15, CWC22, CWC27, DHX16, EIF4A3, GPKOW, HSPA8, PLRG1, PPIL1, PPIL2, PPIL3, PRPF19, RNF113A.
PRCC is functionally linked, without direction, to [same complex] AQR, BUD31, CCAR1, CD2BP2, CLP1, CPSF1, CPSF2, CPSF3, CPSF4, CPSF6, CPSF7, CRNKL1, CSTF1, CSTF2, CSTF2T, CSTF3, DNAJC8, ELAVL1, ELAVL2, FIP1L1, HNRNPA0, HNRNPUL1, ISY1, NUDT21, PABPN1, PAPOLA, PCF11, PPIE, RBM22, RBM5, SNW1, SUGP1, SYMPK, WDR33, XAB2, ZNF830.